Rotenone (part 6 of 7)
Homo sapiens, Comparative Toxicogenomics Database, MeSH D012402

- CSNK2A1 protein affects the reaction [[Rotenone results in increased mitophagy] which results in increased expression of DNM1L protein], in Neurons, Cell Line, Tumor, Mitochondria (PMID 37156403)
- CSNK2A1 protein affects the reaction [[Rotenone results in increased mitophagy] which results in increased expression of PGAM5 protein], in Neurons, Cell Line, Tumor, Mitochondria (PMID 37156403)
- CSNK2A1 protein affects the reaction [[Rotenone results in increased mitophagy] which results in increased expression of PINK1 protein], in Neurons, Cell Line, Tumor, Mitochondria (PMID 37156403)
- CSNK2A1 protein affects the reaction [[Rotenone results in increased mitophagy] which results in increased lipidation of MAP1LC3B protein], in HeLa Cells, Mitochondria (PMID 37156403)
- CSNK2A1 protein affects the reaction [[Rotenone results in increased mitophagy] which results in increased lipidation of MAP1LC3B protein], in Neurons, Cell Line, Tumor, Mitochondria (PMID 37156403)
- PGAM5 protein affects the reaction [[Rotenone results in increased mitophagy] which results in increased expression of PINK1 protein], in Neurons, Cell Line, Tumor, Mitochondria (PMID 37156403)
- PGAM5 protein affects the reaction [[Rotenone results in increased mitophagy] which results in increased expression of PRKN protein], in Neurons, Cell Line, Tumor, Mitochondria (PMID 37156403)
- PGAM5 protein affects the reaction [[Rotenone results in increased mitophagy] which results in increased lipidation of MAP1LC3B protein], in Neurons, Cell Line, Tumor, Mitochondria (PMID 37156403)
- Rotenone results in increased mitophagy, in Neurons, Cell Line, Tumor, Mitochondria (PMID 37156403)
- Rotenone results in increased mitophagy, in HeLa Cells, Mitochondria (PMID 37156403)
- [Rotenone results in increased mitophagy] which results in decreased expression of FUNDC1 protein, in Neurons, Cell Line, Tumor, Mitochondria (PMID 37156403)
- [Rotenone results in increased mitophagy] which results in decreased expression of FUNDC1 protein, in HeLa Cells, Mitochondria (PMID 37156403)
- [Rotenone results in increased mitophagy] which results in increased expression of DNM1L protein, in Neurons, Cell Line, Tumor, Mitochondria (PMID 37156403)
- [Rotenone results in increased mitophagy] which results in increased expression of PGAM5 protein, in Neurons, Cell Line, Tumor, Mitochondria (PMID 37156403)
- [Rotenone results in increased mitophagy] which results in increased expression of PINK1 protein, in Neurons, Cell Line, Tumor, Mitochondria (PMID 37156403)
- [Rotenone results in increased mitophagy] which results in increased expression of PRKN protein, in Neurons, Cell Line, Tumor, Mitochondria (PMID 37156403)
- [Rotenone results in increased mitophagy] which results in increased lipidation of MAP1LC3B protein, in Neurons, Cell Line, Tumor, Mitochondria (PMID 37156403)
- [Rotenone results in increased mitophagy] which results in increased lipidation of MAP1LC3B protein, in HeLa Cells, Mitochondria (PMID 37156403)
- Rotenone affects mitotic cell cycle, in Thymus Gland, Cell Line, Tumor (PMID 21223980)
- Rotenone results in decreased mitotic cell cycle, in HeLa Cells (PMID 17697112)
- Rotenone results in decreased mitotic cell cycle, in Breast, Cell Line, Tumor (PMID 17697112)
- Rotenone affects mitotic cell cycle process, in Dermis, Fibroblasts, Cell Line (PMID 37394047)
- [Rotenone affects mitotic cell cycle process] which results in decreased mitotic S phase, in Dermis, Fibroblasts, Cell Line (PMID 37394047)
- Rotenone affects monoatomic ion transport, in Jurkat Cells (PMID 19442964)
- PARK7 protein affects the reaction [Rotenone results in decreased NADH dehydrogenase (ubiquinone) activity], in HEK293 Cells (PMID 26739068)
- [PARK7 protein affects the susceptibility to Rotenone] which affects NADH dehydrogenase (ubiquinone) activity, in HEK293 Cells (PMID 26739068)
- Rotenone affects the reaction [C1QBP protein affects NADH dehydrogenase (ubiquinone) activity], in Skin, Cell Line, Tumor (PMID 20100866)
- Rotenone results in decreased NADH dehydrogenase (ubiquinone) activity, in Larynx, Cell Line, Tumor (PMID 25770932)
- Rotenone results in decreased NADH dehydrogenase (ubiquinone) activity, in HEK293 Cells (PMID 25770932, 26739068)
- Rotenone results in decreased NADH dehydrogenase (ubiquinone) activity, in Breast, Cell Line, Tumor (PMID 20423107)
- Rotenone results in decreased NADH dehydrogenase (ubiquinone) activity, in Skin, Cell Line, Tumor (PMID 20100866)
- Rotenone results in decreased NADH dehydrogenase (ubiquinone) activity, in Mesencephalon, Dopaminergic Neurons, Cell Line, Transformed, Mitochondria (PMID 29955902)
- Rotenone results in decreased NADH dehydrogenase (ubiquinone) activity, in Neurons, Cell Line, Tumor, Mitochondria (PMID 32001317)
- Rotenone inhibits the reaction [[Galactose results in increased oxidative phosphorylation] which affects NADP biosynthetic process], in Hep G2 Cells, Cytoplasm (PMID 31654802)
- Rotenone results in decreased natural killer cell mediated cytotoxicity directed against tumor cell target, in K562 Cells (PMID 17149696)
- Rotenone results in increased negative regulation of ATP biosynthetic process, in Myoblasts, Skeletal, Cells, Cultured (PMID 30673822)
- Rotenone results in increased negative regulation of ATP biosynthetic process, in Stomach, Cell Line, Tumor (PMID 37473966)
- Rotenone results in increased negative regulation of cell growth, in Cell Line, Tumor, Neurons (PMID 37210002)
- AKT activator SC79 inhibits the reaction [Rotenone results in increased negative regulation of cell population proliferation], in Neural Stem Cells, Cell Line, Tumor (PMID 31342299)
- ATG5 protein inhibits the reaction [Rotenone results in increased negative regulation of cell population proliferation], in Neural Stem Cells, Cell Line, Tumor (PMID 31926197)
- ATG5 protein promotes the reaction [polydatin inhibits the reaction [Rotenone results in increased negative regulation of cell population proliferation]], in Neural Stem Cells, Cell Line, Tumor (PMID 31926197)
- geraniol inhibits the reaction [Rotenone results in increased negative regulation of cell population proliferation], in Neural Stem Cells, Cell Line, Tumor (PMID 30141137)
- [lipopolysaccharide, Escherichia coli O111 B4 co-treated with Rotenone] results in increased negative regulation of cell population proliferation, in Retinal Pigment Epithelium, Cell Line (PMID 30927257)
- mitoquinone inhibits the reaction [Rotenone results in increased negative regulation of cell population proliferation], in Neural Stem Cells, Cell Line, Tumor (PMID 31926197)
- polydatin inhibits the reaction [Rotenone results in increased negative regulation of cell population proliferation], in Neural Stem Cells, Cell Line, Tumor (PMID 31926197)
- PSME4 protein inhibits the reaction [Rotenone results in increased negative regulation of cell population proliferation], in Neural Stem Cells, Cell Line, Tumor (PMID 32368861)
- Rotenone results in increased negative regulation of cell population proliferation, in Neural Stem Cells, Cell Line, Tumor (PMID 30141137, 31342299, 31408661)
- Rotenone results in increased negative regulation of cell population proliferation, in Retinal Pigment Epithelium, Cell Line (PMID 30927257)
- Rotenone results in increased negative regulation of cell population proliferation, in Myoblasts, Skeletal, Cells, Cultured (PMID 30673822)
- Rotenone results in increased negative regulation of cell population proliferation, in Hep G2 Cells (PMID 32949729)
- Rotenone results in increased negative regulation of cell population proliferation, in Induced Pluripotent Stem Cells (PMID 32949729)
- Rotenone results in increased negative regulation of cell population proliferation, in Neural Stem Cells (PMID 32949729)
- Rotenone results in increased negative regulation of cell population proliferation, in Cell Line, Tumor, Neurons (PMID 37210002)
- Rotenone results in increased negative regulation of cellular metabolic process, in Neural Stem Cells, Cell Line, Tumor, Mitochondria (PMID 28774849)
- [Rotenone co-treated with Antimycin A] results in increased negative regulation of cellular respiration, in Jurkat Cells (PMID 33070465)
- [Rotenone co-treated with Antimycin A] results in increased negative regulation of cellular respiration, in Lymph Nodes, Precursor Cells, B-Lymphoid, Cell Line, Tumor (PMID 33070465)
- [Rotenone co-treated with Antimycin A] results in increased negative regulation of cellular respiration, in Myeloid Progenitor Cells, Cell Line, Tumor (PMID 33070465)
- [Rotenone co-treated with Antimycin A] results in increased negative regulation of cellular respiration, in Precursor Cells, T-Lymphoid, Cell Line, Tumor (PMID 33070465)
- [Rotenone co-treated with Antimycin A] results in increased negative regulation of cellular respiration, in Plasma Cells, Cell Line, Tumor (PMID 33070465)
- [[Rotenone co-treated with Antimycin A] results in increased negative regulation of cellular respiration] which results in decreased metabolism of Oxygen, in Jurkat Cells (PMID 33070465)
- [[Rotenone co-treated with Antimycin A] results in increased negative regulation of cellular respiration] which results in decreased metabolism of Oxygen, in Lymph Nodes, Precursor Cells, B-Lymphoid, Cell Line, Tumor (PMID 33070465)
- [[Rotenone co-treated with Antimycin A] results in increased negative regulation of cellular respiration] which results in decreased metabolism of Oxygen, in Myeloid Progenitor Cells, Cell Line, Tumor (PMID 33070465)
- [[Rotenone co-treated with Antimycin A] results in increased negative regulation of cellular respiration] which results in decreased metabolism of Oxygen, in Precursor Cells, T-Lymphoid, Cell Line, Tumor (PMID 33070465)
- [[Rotenone co-treated with Antimycin A] results in increased negative regulation of cellular respiration] which results in decreased metabolism of Oxygen, in Plasma Cells, Cell Line, Tumor (PMID 33070465)
- Rotenone results in increased negative regulation of G2/M transition of mitotic cell cycle, in Neural Stem Cells, Cell Line, Tumor (PMID 32368861)
- Rotenone results in increased negative regulation of glutathione peroxidase activity, in Neural Stem Cells, Cell Line, Tumor (PMID 31408661)
- FMC1 protein promotes the reaction [Rotenone results in increased negative regulation of mitochondrial electron transport, NADH to ubiquinone], in Neural Stem Cells, Cell Line, Tumor (PMID 29371327)
- geraniol inhibits the reaction [Rotenone results in increased negative regulation of mitochondrial electron transport, NADH to ubiquinone], in Neural Stem Cells, Cell Line, Tumor (PMID 30141137)
- Rotenone results in increased negative regulation of mitochondrial electron transport, NADH to ubiquinone, in Neural Stem Cells, Cell Line, Tumor (PMID 29371327, 30141137)
- FMC1 protein promotes the reaction [Rotenone results in increased negative regulation of mitochondrial membrane potential], in Neural Stem Cells, Cell Line, Tumor (PMID 29371327)
- polydatin inhibits the reaction [Rotenone results in increased negative regulation of mitochondrial membrane potential], in Neural Stem Cells, Cell Line, Tumor, Mitochondria (PMID 31926197)
- [Rotenone co-treated with 7-ketocholesterol] affects negative regulation of mitochondrial membrane potential, in Caco-2 Cells (PMID 23454145)
- Rotenone promotes the reaction [Stigmasterol affects negative regulation of mitochondrial membrane potential], in Caco-2 Cells (PMID 23454145)
- Rotenone results in increased negative regulation of mitochondrial membrane potential, in HL-60 Cells, Mitochondria (PMID 25163676)
- Rotenone results in increased negative regulation of mitochondrial membrane potential, in Neural Stem Cells, Cell Line, Tumor (PMID 29371327, 31408661)
- Rotenone results in increased negative regulation of mitochondrial membrane potential, in Myoblasts, Skeletal, Cells, Cultured (PMID 30673822)
- Rotenone results in increased negative regulation of mitochondrial membrane potential, in Neural Stem Cells, Cell Line, Tumor, Mitochondria (PMID 31926197)
- Rotenone results in increased negative regulation of mitochondrial membrane potential, in Hep G2 Cells (PMID 35505273)
- Rotenone results in increased negative regulation of neuron projection development, in Induced Pluripotent Stem Cells (PMID 28962525)
- Rotenone results in increased negative regulation of superoxide dismutase activity, in Neural Stem Cells, Cell Line, Tumor (PMID 31408661)
- Rotenone results in decreased neural crest cell migration, in Neural Stem Cells, Cell Line (PMID 26238599)
- Rotenone promotes the reaction [SNCA protein results in decreased neuronal cell body], in Corpus Striatum, Dopaminergic Neurons (PMID 27585560)
- SNCA protein promotes the reaction [Rotenone results in decreased neuronal cell body], in Corpus Striatum, Dopaminergic Neurons (PMID 27585560)
- Rotenone results in increased neuron death in response to oxidative stress, in Cell Line, Tumor (PMID 32913905)
- skullcapflavone II inhibits the reaction [Rotenone results in increased neuron death in response to oxidative stress], in Cell Line, Tumor (PMID 32913905)
- Rotenone results in increased neuron intrinsic apoptotic signaling pathway in response to oxidative stress, in Cell Line, Tumor (PMID 32913905)
- skullcapflavone II inhibits the reaction [Rotenone results in increased neuron intrinsic apoptotic signaling pathway in response to oxidative stress], in Cell Line, Tumor (PMID 32913905)
- Rotenone results in decreased neuron projection, in Cell Line, Tumor, Neurons (PMID 37210002)
- Rotenone results in decreased neuron projection development, in Neurons, Cell Line, Transformed (PMID 33512557)
- Rotenone results in decreased neuron projection development, in Neurons, Cell Line, Tumor (PMID 33512557)
- Rotenone results in decreased neuron projection extension, in Mesencephalon, Dopaminergic Neurons, Cell Line, Transformed (PMID 29955902)
- Rotenone results in decreased neuron projection morphogenesis, in Mesencephalon, Dopaminergic Neurons, Cell Line, Transformed (PMID 29955902)
- Rotenone inhibits the reaction [Acrolein results in increased nitric oxide biosynthetic process], in Pulmonary Artery, Endothelial Cells, Mitochondria (PMID 22928487)
- [[Rotenone results in increased expression of MIR146A] which results in decreased expression of PRKN protein] which affects parkin-mediated stimulation of mitophagy in response to mitochondrial depolarization, in Cell Line, Tumor, Mitochondria (PMID 32392329)
- Rotenone inhibits the reaction [anacetrapib results in increased positive regulation of aldosterone biosynthetic process], in Adipocytes, Cell Line (PMID 25617244)
- Rotenone inhibits the reaction [torcetrapib results in increased positive regulation of aldosterone biosynthetic process], in Adipocytes, Cell Line (PMID 25617244)
- AKT activator SC79 inhibits the reaction [Rotenone results in increased positive regulation of apoptotic process], in Neural Stem Cells, Cell Line, Tumor (PMID 31342299)
- BAG5 protein inhibits the reaction [PARK7 protein inhibits the reaction [Rotenone results in increased positive regulation of apoptotic process]], in HEK293 Cells (PMID 28348719)
- FMC1 protein promotes the reaction [Rotenone results in increased positive regulation of apoptotic process], in Neural Stem Cells, Cell Line, Tumor (PMID 29371327)
- geraniol inhibits the reaction [Rotenone results in increased positive regulation of apoptotic process], in Neural Stem Cells, Cell Line, Tumor (PMID 30141137)
- MIR384 mRNA promotes the reaction [Rotenone results in increased positive regulation of apoptotic process], in Neural Stem Cells, Cell Line, Tumor (PMID 26864693)
- PARK7 protein inhibits the reaction [Rotenone results in increased positive regulation of apoptotic process], in HEK293 Cells (PMID 28348719)
- PQQ Cofactor inhibits the reaction [Rotenone results in increased positive regulation of apoptotic process], in Neural Stem Cells, Cell Line, Tumor (PMID 26276080)
- Resveratrol inhibits the reaction [Rotenone results in increased positive regulation of apoptotic process], in Neural Stem Cells, Cell Line, Tumor (PMID 25991017)
- [Rotenone co-treated with bafilomycin B1] results in increased positive regulation of apoptotic process, in Myoblasts, Skeletal, Cells, Cultured (PMID 30673822)
- [Rotenone co-treated with Decitabine] results in increased positive regulation of apoptotic process, in Myoblasts, Skeletal, Cells, Cultured (PMID 30673822)
- Rotenone results in increased positive regulation of apoptotic process, in Neural Stem Cells, Cell Line, Tumor (PMID 25991017, 26276080, 26864693)
- Rotenone results in increased positive regulation of apoptotic process, in HEK293 Cells (PMID 28348719)
- Rotenone results in increased positive regulation of apoptotic process, in Myoblasts, Skeletal, Cells, Cultured (PMID 30673822)
- necrostatin-1 inhibits the reaction [Rotenone results in increased positive regulation of cell death], in Neuroepithelial Cells, Cell Line, Tumor (PMID 25693864)
- Rotenone results in increased positive regulation of cell death, in Neuroepithelial Cells, Cell Line, Tumor (PMID 25693864)
- Rotenone results in increased positive regulation of cell death, in Neural Stem Cells, Cell Line (PMID 25693864)
- Rotenone results in increased positive regulation of cell death, in MCF-7 Cells (PMID 9282833)
- Rotenone results in increased positive regulation of cell death, in Neural Stem Cells, Cell Line, Tumor (PMID 26124276, 26409479)
- [antimycin co-treated with Rotenone] results in decreased positive regulation of cellular respiration, in Hep G2 Cells (PMID 26958860)
- 2-(2,6-dimethylmorpholin-4-yl)-N-(5-(6-morpholin-4-yl-4-oxo-4H-pyran-2-yl)-9H-thioxanthen-2-yl)acetamide inhibits the reaction [Rotenone results in increased positive regulation of cellular senescence], in Fetus, Cerebellum, Astrocytes, Cells, Cultured (PMID 32949572)
- (5-(2,4-bis((3S)-3-methylmorpholin-4-yl)pyrido(2,3-d)pyrimidin-7-yl)-2-methoxyphenyl)methanol inhibits the reaction [Rotenone results in increased positive regulation of cellular senescence], in Fetus, Cerebellum, Astrocytes, Cells, Cultured (PMID 32949572)
- Rotenone results in increased positive regulation of cellular senescence, in Fetus, Cerebellum, Astrocytes, Cells, Cultured (PMID 32949572)
- [Rotenone results in increased positive regulation of cellular senescence] which results in increased secretion of Biological Factors, in Fetus, Cerebellum, Astrocytes, Extracellular Fluid (PMID 32949572)
- AKT activator SC79 inhibits the reaction [Rotenone results in increased positive regulation of cytolysis], in Neural Stem Cells, Cell Line, Tumor (PMID 31342299)
- mitoquinone inhibits the reaction [Rotenone results in increased positive regulation of cytolysis], in Neural Stem Cells, Cell Line, Tumor (PMID 31926197)
- polydatin inhibits the reaction [Rotenone results in increased positive regulation of cytolysis], in Neural Stem Cells, Cell Line, Tumor (PMID 31926197)
- PSME4 protein inhibits the reaction [Rotenone results in increased positive regulation of cytolysis], in Neural Stem Cells, Cell Line, Tumor (PMID 32368861)
- Rotenone results in increased positive regulation of cytolysis, in Neural Stem Cells, Cell Line, Tumor (PMID 31342299, 31926197, 32368861)
- PQQ Cofactor inhibits the reaction [Rotenone results in increased positive regulation of cytosolic calcium ion concentration], in Neural Stem Cells, Cell Line, Tumor (PMID 26276080)
- Rotenone inhibits the reaction [Potassium Chloride results in increased positive regulation of cytosolic calcium ion concentration], in Neural Stem Cells, Cell Line, Tumor (PMID 28774849)
- Rotenone results in increased positive regulation of cytosolic calcium ion concentration, in Neural Stem Cells, Cell Line, Tumor (PMID 26276080)
- BAG5 protein inhibits the reaction [Rotenone results in increased positive regulation of establishment of protein localization to mitochondrion], in HEK293 Cells (PMID 28348719)
- BAG5 protein inhibits the reaction [[Rotenone results in increased positive regulation of establishment of protein localization to mitochondrion] which affects the localization of PARK7 protein], in HEK293 Cells (PMID 28348719)
- Rotenone results in increased positive regulation of establishment of protein localization to mitochondrion, in HEK293 Cells (PMID 28348719)
- [Rotenone results in increased positive regulation of establishment of protein localization to mitochondrion] which affects the localization of PARK7 protein, in HEK293 Cells (PMID 28348719)
- [PSME4 protein affects the susceptibility to Rotenone] which results in increased positive regulation of G0 to G1 transition, in Neural Stem Cells, Cell Line, Tumor (PMID 32368861)
- Rotenone results in increased positive regulation of glycolytic process, in Hep G2 Cells (PMID 25746382)
- Resveratrol inhibits the reaction [Rotenone results in increased positive regulation of histone H3-K9 acetylation], in Neural Stem Cells, Cell Line, Tumor (PMID 25991017)
- Resveratrol inhibits the reaction [[Rotenone results in increased positive regulation of histone H3-K9 acetylation] which results in increased expression of TP53 mRNA], in Neural Stem Cells, Cell Line, Tumor (PMID 25991017)
- Rotenone results in increased positive regulation of histone H3-K9 acetylation, in Neural Stem Cells, Cell Line, Tumor (PMID 25991017)
- [Rotenone results in increased positive regulation of histone H3-K9 acetylation] which results in increased expression of TP53 mRNA, in Neural Stem Cells, Cell Line, Tumor (PMID 25991017)
- Resveratrol inhibits the reaction [Rotenone results in decreased positive regulation of histone H3-K9 trimethylation], in Neural Stem Cells, Cell Line, Tumor (PMID 25991017)
- Resveratrol inhibits the reaction [[Rotenone results in decreased positive regulation of histone H3-K9 trimethylation] which results in increased expression of TP53 mRNA], in Neural Stem Cells, Cell Line, Tumor (PMID 25991017)
- Rotenone results in decreased positive regulation of histone H3-K9 trimethylation, in Neural Stem Cells, Cell Line, Tumor (PMID 25991017)
- [Rotenone results in decreased positive regulation of histone H3-K9 trimethylation] which results in increased expression of TP53 mRNA, in Neural Stem Cells, Cell Line, Tumor (PMID 25991017)
- Rotenone results in decreased positive regulation of mitochondrial electron transport, NADH to ubiquinone, in Neuroepithelial Cells, Cell Line, Tumor, Mitochondria (PMID 25693864)
- Rotenone inhibits the reaction [sodium arsenite results in increased positive regulation of mitochondrial membrane permeability], in U937 Cells (PMID 28703385)
- Adenosine Triphosphate inhibits the reaction [Rotenone results in decreased positive regulation of mitochondrial membrane potential], in Mammary Glands, Human, Cell Line, Tumor (PMID 27554043)
- BAG5 protein promotes the reaction [Rotenone results in decreased positive regulation of mitochondrial membrane potential], in HEK293 Cells (PMID 28348719)
- geraniol inhibits the reaction [Rotenone results in decreased positive regulation of mitochondrial membrane potential], in Neural Stem Cells, Cell Line, Tumor (PMID 30141137)
- PQQ Cofactor inhibits the reaction [Rotenone results in decreased positive regulation of mitochondrial membrane potential], in Neural Stem Cells, Cell Line, Tumor (PMID 26276080)
- Rotenone results in decreased positive regulation of mitochondrial membrane potential (PMID 25693864)
- Rotenone results in decreased positive regulation of mitochondrial membrane potential, in Neural Stem Cells, Cell Line, Tumor (PMID 26276080, 30141137)
- Rotenone results in decreased positive regulation of mitochondrial membrane potential, in Hep G2 Cells (PMID 27510327)
- Rotenone results in decreased positive regulation of mitochondrial membrane potential, in Mammary Glands, Human, Cell Line, Tumor (PMID 27554043)
- Rotenone results in decreased positive regulation of mitochondrial membrane potential, in HEK293 Cells (PMID 28348719)
- Resveratrol inhibits the reaction [Rotenone results in decreased positive regulation of mitotic cell cycle], in Neural Stem Cells, Cell Line, Tumor (PMID 25991017)
- Rotenone results in decreased positive regulation of mitotic cell cycle, in Neural Stem Cells, Cell Line, Tumor (PMID 25991017)
- NDUFS1 mRNA promotes the reaction [PQQ Cofactor inhibits the reaction [Rotenone results in increased positive regulation of neuron apoptotic process]], in Neural Stem Cells, Cell Line, Tumor (PMID 27108097)
- NDUFS4 mRNA promotes the reaction [PQQ Cofactor inhibits the reaction [Rotenone results in increased positive regulation of neuron apoptotic process]], in Neural Stem Cells, Cell Line, Tumor (PMID 27108097)
- Rotenone results in increased positive regulation of neuron apoptotic process, in Induced Pluripotent Stem Cells, Neural Stem Cells, Dopaminergic Neurons, Cells, Cultured (PMID 32949572)
- Rotenone results in increased positive regulation of neuron death, in Neurons, Cells, Cultured (PMID 26864693)
- geraniol inhibits the reaction [Rotenone results in increased positive regulation of nitric oxide biosynthetic process], in Neural Stem Cells, Cell Line, Tumor (PMID 30141137)
- Rotenone results in increased positive regulation of nitric oxide biosynthetic process, in Neural Stem Cells, Cell Line, Tumor (PMID 30141137)
- Rotenone results in decreased positive regulation of oxidative phosphorylation, in Lung, Cell Line, Tumor (PMID 24403227)
- Rotenone results in decreased positive regulation of oxidative phosphorylation, in Hep G2 Cells (PMID 25746382)
- Succinic Acid inhibits the reaction [Rotenone results in decreased positive regulation of oxidative phosphorylation], in Lung, Cell Line, Tumor (PMID 24403227)
- Rotenone inhibits the reaction [FN1 protein modified form results in increased positive regulation of p38MAPK cascade], in Ankle Joint, Cartilage, Chondrocytes, Cells, Cultured (PMID 17395008)
- Rotenone results in increased positive regulation of peptidyl-threonine phosphorylation, in Lung, Cell Line, Tumor (PMID 27629431)
- AKT activator SC79 inhibits the reaction [Rotenone results in increased positive regulation of reactive oxygen species biosynthetic process], in Neural Stem Cells, Cell Line, Tumor (PMID 31342299)
- ATG5 protein inhibits the reaction [Rotenone results in increased positive regulation of reactive oxygen species biosynthetic process], in Neural Stem Cells, Cell Line, Tumor (PMID 31926197)
- BAG5 protein promotes the reaction [Rotenone results in increased positive regulation of reactive oxygen species biosynthetic process], in HEK293 Cells (PMID 28348719)
- geraniol inhibits the reaction [Rotenone results in increased positive regulation of reactive oxygen species biosynthetic process], in Neural Stem Cells, Cell Line, Tumor (PMID 30141137)
- [lipopolysaccharide, Escherichia coli O111 B4 co-treated with Rotenone] results in increased positive regulation of reactive oxygen species biosynthetic process, in Retinal Pigment Epithelium, Cell Line (PMID 30927257)
- MIR146A affects the reaction [[Rotenone results in increased positive regulation of reactive oxygen species biosynthetic process] which results in increased abundance of Reactive Oxygen Species], in Cell Line, Tumor, Mitochondria (PMID 32392329)
- mitoquinone inhibits the reaction [Rotenone results in increased positive regulation of reactive oxygen species biosynthetic process], in Neural Stem Cells, Cell Line, Tumor, Mitochondria (PMID 31926197)
- polydatin inhibits the reaction [Rotenone results in increased positive regulation of reactive oxygen species biosynthetic process], in Neural Stem Cells, Cell Line, Tumor, Mitochondria (PMID 31926197)
- PQQ Cofactor inhibits the reaction [Rotenone results in increased positive regulation of reactive oxygen species biosynthetic process], in Neural Stem Cells, Cell Line, Tumor (PMID 26276080)
- Rotenone inhibits the reaction [Particulate Matter results in increased positive regulation of reactive oxygen species biosynthetic process], in Alveolar Epithelial Cells, Cell Line, Tumor (PMID 28724416)
